A biosynthetic gene cluster
Organism: Streptomyces bernensis (NCBI taxon 1337893)
Biosynthetic class: ribosomal, RiPP
Locus: KC894738.1, positions 4868-17729
Annotation: completeness unknown, quality questionable.

Genes, in cluster order
- berE1 (AGN11666.1): BerE1
- berE2 (AGN11665.1): BerE2. predicted role: biosynthetic; domains Thiopeptide_F_RRE, PF00881
- berG1 (AGN11667.1): BerG1
- berG2 (AGN11668.1): BerG2. predicted role: biosynthetic; domains YcaO, TIGR03604
- berD (AGN11669.1): BerD
- berA (AGN11670.1): BerA
- berB (AGN11671.1): BerB. predicted role: biosynthetic; domains Lant_dehydr_N
- berC (AGN11672.1): BerC. predicted role: biosynthetic; domains Lant_dehydr_C
- berI (AGN11673.1): BerI. predicted role: biosynthetic; domains thio_amide
- berJ (AGN11674.1): BerJ

References: PMID 23650400

This cluster makes berninamycin A (MIBiG BGC0001472).

Compounds
- berninamycin A: C51H51N15O15S, 1145.3410 Da; SMILES C/C=C\1/C2=NC(=C(O2)C)C(=O)NC(=C)C(=O)N[C@H](C(=O)NC(=C)C3=NC(=C(O3)C)C(=O)NC(=C)C(=O)NC(=C)C4=NC(=CO4)C5=C(C=CC(=N5)C(=O)NC(=C)C(=O)NC(=C)C(=O)N)C6=NC(=CS6)C(=O)N[C@H](C(=O)N1)[C@@H](C)O)C(C)(C)O; bioactivity: antibacterial; database ids pubchem:91617669